Organism: Homo sapiens

Receptors in cell-cell communication lists:
1. FGFR1 (Fibroblast growth factor receptor 1): listed by Baccin 2019 (via LIANA), CellCall (via LIANA), CellChatDB (via LIANA), CellChatDB v2, CellPhoneDB (via LIANA), CellPhoneDB v5, CellTalkDB, Cellinker (via LIANA), ConnectomeDB2025, EMBRACE (via LIANA), ICELLNET v2, LIANA consensus, LRdb, NicheNet v1, NicheNet v2, OmniPath ligrecextra, Pavlicev 2017, Qiao 2014, Ramilowski 2015, Raredon 2019, connectomeDB2020, iTALK; FGF signalling; secreted signaling; Signaling by Fibroblast growth factor; ligand-receptor; Growth factor: FGF family; secreted ligand; literature supported; stimulation; growth factor; FGF; PMID 4393358, 25772309, 16597617, 10950949, 11030354, 21914781, 24509440, 1722683, 26267536, 19696444, 1709094, 23597563, 8609172, 10574979, 14613973, 19627396, 10748122, 16829530, 17086194, 14505356, 9174056, 10490103, 23597562, 7520751, 15096041, 8692946, 7730326, 8868466, 1697263, 11786412, 17145710
2. FGFR2 (Fibroblast growth factor receptor 2): listed by Baccin 2019 (via LIANA), CellCall (via LIANA), CellChatDB (via LIANA), CellChatDB v2, CellPhoneDB v5, CellTalkDB, Cellinker (via LIANA), ConnectomeDB2025, EMBRACE (via LIANA), HPMR (via LIANA), ICELLNET v2, LIANA consensus, LRdb, NicheNet v1, NicheNet v2, OmniPath ligrecextra, Pavlicev 2017, Qiao 2014, Ramilowski 2015, Raredon 2019, connectomeDB2020, iTALK; FGF signalling; secreted signaling; Signaling by Fibroblast growth factor; ligand-receptor; Growth factor: FGF family; secreted ligand; literature supported; stimulation; growth factor; FGF; PMID 4393358, 25772309, 16597617, 8663044, 10950949, 10830168, 11390973, 18332103, 17981115, 7687739, 26267536, 11121055, 33961781, 23331499, 1697263, 17145710
3. FGFR3 (Fibroblast growth factor receptor 3): listed by Baccin 2019 (via LIANA), CellCall (via LIANA), CellChatDB (via LIANA), CellChatDB v2, CellPhoneDB v5, CellTalkDB, Cellinker (via LIANA), ConnectomeDB2025, EMBRACE (via LIANA), HPMR (via LIANA), ICELLNET v2, LIANA consensus, LRdb, NicheNet v1, NicheNet v2, OmniPath ligrecextra, Pavlicev 2017, Qiao 2014, Ramilowski 2015, Raredon 2019, connectomeDB2020, iTALK; FGF signalling; secreted signaling; Signaling by Fibroblast growth factor; ligand-receptor; Growth factor: FGF family; secreted ligand; literature supported; stimulation; growth factor; FGF; PMID 4393358, 25772309, 16597617, 8663044, 10574949, 21894939, 15780951, 22298955, 9045692
4. FGFR4 (Fibroblast growth factor receptor 4): listed by Baccin 2019 (via LIANA), CellCall (via LIANA), CellChatDB (via LIANA), CellChatDB v2, CellPhoneDB v5, CellTalkDB, Cellinker (via LIANA), ConnectomeDB2025, EMBRACE (via LIANA), ICELLNET v2, LIANA consensus, LRdb, NicheNet v1, NicheNet v2, OmniPath ligrecextra, Pavlicev 2017, Qiao 2014, Ramilowski 2015, Raredon 2019, connectomeDB2020, iTALK; FGF signalling; secreted signaling; Signaling by Fibroblast growth factor; ligand-receptor; Growth factor: FGF family; secreted ligand; literature supported; stimulation; growth factor; FGF; PMID 4393358, 25772309, 16597617, 8663044, 8530375, 10950949, 7680645, 1385111
5. SDC4 (Syndecan-4): listed by Baccin 2019 (via LIANA), CellTalkDB, Cellinker (via LIANA), ConnectomeDB2025, EMBRACE (via LIANA), HPMR (via LIANA), ICELLNET v2, LIANA consensus, LRdb, NicheNet v1, NicheNet v2, OmniPath ligrecextra, Qiao 2014, Ramilowski 2015, Raredon 2019, connectomeDB2020, iTALK; Cell adhesion; secreted ligand; literature supported; stimulation; growth factor; FGF; PMID 8609172, 8621465, 9012653, 15226297, 9556568, 20382221, 16982797
6. FGFRL1 (Fibroblast growth factor receptor-like 1): listed by Baccin 2019 (via LIANA), CellPhoneDB (via LIANA), CellTalkDB, Cellinker (via LIANA), ConnectomeDB2025, EMBRACE (via LIANA), LIANA consensus, LRdb, NicheNet v1, NicheNet v2, OmniPath ligrecextra, Qiao 2014, Ramilowski 2015, connectomeDB2020, iTALK; secreted ligand; inferred from the human pair; literature supported; predicted; growth factor; PMID 11418238
7. NRP1 (Neuropilin-1): listed by Baccin 2019 (via LIANA), CellTalkDB, Cellinker (via LIANA), ConnectomeDB2025, EMBRACE (via LIANA), ICELLNET v2, LIANA consensus, LRdb, NicheNet v1, NicheNet v2, OmniPath ligrecextra, Qiao 2014, Ramilowski 2015, connectomeDB2020, iTALK; Growth factor: FGF family; secreted ligand; inferred from the human pair; literature supported; predicted; stimulation; growth factor; PMID 15695515
8. SDC2 (Syndecan-2): listed by Baccin 2019 (via LIANA), CellTalkDB, Cellinker (via LIANA), ConnectomeDB2025, EMBRACE (via LIANA), ICELLNET v2, LIANA consensus, LRdb, NicheNet v1, NicheNet v2, OmniPath ligrecextra, Ramilowski 2015, Raredon 2019, connectomeDB2020, iTALK; Cell adhesion; secreted ligand; literature supported; stimulation; growth factor; FGF; PMID 8609172, 8621465, 11015614, 16982797, 7524669, 20382221
9. CD44 (CD44 antigen): listed by Baccin 2019 (via LIANA), CellPhoneDB (via LIANA), CellTalkDB, Cellinker (via LIANA), ConnectomeDB2025, EMBRACE (via LIANA), LIANA consensus, LRdb, NicheNet v1, NicheNet v2, OmniPath ligrecextra, Ramilowski 2015, connectomeDB2020, iTALK; secreted ligand; literature supported; predicted; growth factor; PMID 7532176
10. SDC1 (Syndecan-1): listed by Baccin 2019 (via LIANA), CellTalkDB, Cellinker (via LIANA), ConnectomeDB2025, EMBRACE (via LIANA), ICELLNET v2, LIANA consensus, LRdb, NicheNet v1, NicheNet v2, OmniPath ligrecextra, Ramilowski 2015, connectomeDB2020, iTALK; Cell adhesion; secreted ligand; literature supported; predicted; growth factor; PMID 8609172, 8621465, 16982797, 15226297, 1969657, 19802384
11. GPC4 (Glypican-4): listed by Baccin 2019 (via LIANA), CellTalkDB, Cellinker (via LIANA), ConnectomeDB2025, EMBRACE (via LIANA), LIANA consensus, LRdb, NicheNet v1, NicheNet v2, OmniPath ligrecextra, Ramilowski 2015, connectomeDB2020, iTALK; secreted ligand; inferred from the human pair; literature supported; predicted; growth factor; PMID 11066092
12. SDC3 (Syndecan-3): listed by Baccin 2019 (via LIANA), CellTalkDB, Cellinker (via LIANA), ConnectomeDB2025, EMBRACE (via LIANA), LIANA consensus, LRdb, NicheNet v1, NicheNet v2, OmniPath ligrecextra, Ramilowski 2015, connectomeDB2020, iTALK; secreted ligand; inferred from the human pair; literature supported; predicted; growth factor; PMID 16982797, 8344959
13. ITGB3 (Integrin beta-3): listed by Cellinker (via LIANA), ConnectomeDB2025, LIANA consensus; PMID 28302677
14. ITGAV (Integrin alpha-V): listed by Cellinker (via LIANA), ConnectomeDB2025; PMID 28302677
15. ITGAV+ITGB3: listed by CellPhoneDB v5, ICELLNET v2; Signaling by Fibroblast growth factor; ligand-receptor; Cell adhesion; PMID 28302677
16. VTN (Vitronectin): listed by NicheNet v1, Qiao 2014; predicted
17. CSPG4 (Chondroitin sulfate proteoglycan 4): listed by ConnectomeDB2025; PMID 23124902
18. FGFR1+TGFBR3: listed by ICELLNET v2; Growth factor: FGF family; PMID 24216509
19. GLG1 (Golgi apparatus protein 1): listed by NicheNet v1; predicted
20. GPC1 (Glypican-1): listed by NicheNet v1; predicted
21. LYVE1 (Lymphatic vessel endothelial hyaluronic acid receptor 1): listed by ConnectomeDB2025; PMID 23264596
22. PIK3CB (Phosphatidylinositol 4,5-bisphosphate 3-kinase catalytic subunit beta isoform): listed by NicheNet v1; predicted
23. TGFBR3 (Transforming growth factor beta receptor type 3): listed by ConnectomeDB2025; PMID 24216509
24. THBS1 (Thrombospondin-1): listed by Cellinker (via LIANA)
25. THBS2 (Thrombospondin-2): listed by Cellinker (via LIANA)

Ligand: FGF2
Protein name: Fibroblast growth factor 2